Germline Mutations and Variants in the Succinate Dehydrogenase Genes in Cowden and Cowden-like Syndromes.
Germline Mutations and Variants in the Succinate Dehydrogenase Genes in Cowden and Cowden-like Syndromes. Ying Ni, et al. Am J Hum Genet. 2008 Aug 8;83(2):261-268. PMC2495063, Figure 3

Proposed Model for the Final Common Pathway of Putative Mitochondrial Dysfunction Resulting from Either PTEN or SDHx Mutation in Cowden and Cowden-like SyndromesA simplified version of the signaling pathways involved in tumorigenesis in the setting of dysfunctional PTEN or SDH (represented by hatched colors). These pathways crosstalk, leading to the final common outcome of tumor angiogenesis, cell proliferation, and inhibition of apoptosis. Note that one of the functions of SDH is the conversion of succinate to fumarate as part of the Kreb's tricarboxylic acid cycle. SDH dysfunction will therefore lead to an accumulation of succinate, which inhibits prolyl hydroxylases (PHD) and subsequently leads to the stabilization of HIF-1a. The stabilization of the latter also occurs a number of steps downstream of dysfunctional PTEN signaling. It is interesting to note that activated Akt (P-Akt) can increase ATP levels that result in increased ROS, presumably via mitochondrial dysfunctional signaling. This is postulated to set up a double feedback loop linking both the PTEN and SDH pathways.

Candidate Homo sapiens genes, from OCR of the figure and alias matching: PTEN, TSC2, MTOR, HIF1A
